Possible Homo sapiens genes, matched automatically to the figure's text: SMO, ASAP1-IT1, SUFU, GSK3B, SMAD2, GLI1, NNT-AS1, APC, SMAD4, PTEN, MTOR, UCA1, CTNNB1, CCND1, TLR4, MIR22HG, SNHG1, FOXA1, SOX2-OT, PCAT1

Caption: Activation of cancer‐related signaling pathways. Dysregulation of lncRNAs in CCA cells contributes to the activation of several signaling pathways. This figure depicts part of these lncRNAs. PCAT1 could relieve the negative regulatory effect of miR‐122 on Wnt1 and facilitated eCCA cell growth and restrained apoptosis via targeting the Wnt/β‐catenin signaling pathway. The nuclear translocation of β‐catenin is inhibited after overexpression of MIR22HG. Up‐regulated NNT‐AS1 can significantly increase the phosphorylation level of ERK1/2 and PI3K/AKT. SOX2‐OT positively regulates the phosphorylation of PI3K and AKT in CCA cells partially by interacting with FOXA1 in the nucleus to inhibit PTEN transcription. Overexpression of lncRNA SNHG1 in CCA can accelerate the expression of TLR4 and activate the NF‐κB pathway, thus regulating the growth and tumorigenesis of CCA. lnc‐LFAR1 is involved in activating the TGF‐β/Smad pathway and ASAP1‐IT1 can activate the Hedgehog signaling pathway, but only the improvement of signaling pathway protein levels was observed, and these functions are indicated by blue arrows in Figure . The signaling pathways are indicated by black arrows, and action of lncRNAs is indicated by red arrows. Final effects on CCA cells are indicated by green arrows. Activation is indicated by an arrow and inhibition by a T‐shaped arrow. Abbreviations: DVL, segment polarity protein disheveled homolog; GSK3β, glycogen synthase kinase 3 beta; MAPKKK, mitogen‐activated protein kinase kinase kinase; MEK1/2, MAP kinase/ ERK kinase 1/2; ERK1/2, extracellular regulated MAP kinase 1/2; PI3K, phosphatidylinositol 3‐kinase; PTEN, phosphatase and tensin homolog; mTOR, mechanistic target of rapamycin kinase; TGF‐β, transforming growth factor‐beta; TβR1/2, TGF‐beta receptor type‐1/2; SMO, smoothened, frizzled class receptor; Sufu, Sufu negative regulator of hedgehog signaling; gli1, gli family zinc finger 1; TLR4, toll‐like receptor 4; NF‐kB, nuclear factor kappa B; IKK, inhibitor of kappa B kinase beta; FOXA1, forkhead box A1
Paper: Emerging roles of long noncoding RNAs in cholangiocarcinoma: Advances and challenges. Yang Yang, et al. Cancer Commun (Lond). 2020 Dec;40(12):655-680. PMC7743012, FIGURE 4
Pathway figure: Activation of cancer‐related signaling pathways
